Koduru2022 - Lactococcus lactis subsp. cremoris NZ9000 (BioModels MODEL2210190009): Starch and sucrose metabolism (Starch)
Organism: Lactococcus cremoris subsp. cremoris NZ9000
1 reaction and 2 genes.

1. XYLXYLc
   H2O + 14bdxyln => D-Xylose  (cytoplasm)
   Genes: COBRAProtein340 or COBRAProtein582